Organism: Mesomycoplasma hyorhinis (Mycoplasma hyorhinis)

Sub-pathway: D-glyceraldehyde 3-phosphate from glycerone phosphate
Step 1 of 1: Triosephosphate isomerase, gene tpiA, UniProt P50919, EC 5.3.1.1
  D-glyceraldehyde 3-phosphate = dihydroxyacetone phosphate [RHEA:18585]
  Location: Cytoplasm
  Evidence for the pathway: by sequence model

Pathway: glycolysis (carbohydrate degradation) in Mesomycoplasma hyorhinis (Mycoplasma hyorhinis).
